Rugosinone
KEGG compound C09634
Also called: 1,3-Dioxolo[4,5-g]isoquinolin-5-yl(2-hydroxy-3,4-dimethoxyphenyl)methanone

[Properties]
* Formula: C19H15NO6
* Exact mass: 353.0899
* Mol weight: 353.32

[Cross-references]
* CAS: 73609-04-8
* PubChem: 11824
* KNApSAcK: C00001913 C00024767
* NIKKAJI: J11.917B
